Caption: Proposed biosynthetic pathway leading to the formation of 1 alongside the previously identified congeners 2 and 3, via the biosynthetic aldehyde intermediate 4. Scheme adapted from Li et al. []. Sphere: Biosynthetic domain, PCP: Peptidyl carrier protein; A: Adenylation domain, IC: isochorismate synthase, ArCP: Aryl carrier protein, C: Condensation domain, Red: Reduction domain.
Paper: Discovery, Biosynthesis and Biological Activity of a Succinylated Myxochelin from the Myxobacterial Strain MSr12020. Dorothy A. Okoth, et al. Microorganisms. 2022 Oct;10(10):1959. PMC9611931, F5
Pathway figure: Discovery, Biosynthesis and Biological Activity of a Succinylated Myxochelin from the Myxobacterial Strain MSr12020
